MNXR163105: Metabolism (Formation/Degradation) of TrpValAsp

Reaction: L-aspartate (MNXM1364497) + L-valine (MNXM199) + L-tryptophan (MNXM741553) = Tryptophanyl-Valyl-Aspartate (MNXM744954) + 2 H2O (WATER)
Mass and charge balanced.
Compounds:
- L-aspartate (MNXM1364497; chebi:29991), C4H6NO4, charge -1, SMILES [NH3+][C@@H](CC(=O)[O-])C(=O)[O-]
- L-valine (MNXM199; chebi:57762), C5H11NO2, charge 0, SMILES CC(C)[C@H]([NH3+])C(=O)[O-]
- L-tryptophan (MNXM741553; chebi:57912), C11H12N2O2, charge 0, SMILES [NH3+][C@@H](CC1=CNC2=C1C=CC=C2)C(=O)[O-]
- Tryptophanyl-Valyl-Aspartate (MNXM744954; biggM:trpvalasp), C20H25N4O6, charge -1, SMILES CC(C)[C@H](NC(=O)[C@H](N)CC1=CNC2=C1C=CC=C2)C(=O)N[C@H](CC(=O)[O-])C(=O)O
- H2O (WATER; mnx:WATER), H2O, charge 0, SMILES [H]O[H]

The same reaction in each source database:
- BiGG TRPVALASPr (Metabolism (Formation/Degradation) of TrpValAsp): L-Aspartate + L-Tryptophan + L-Valine = 2 H2O H2O + Tryptophanyl-Valyl-Aspartate
- VMH TRPVALASPr: 2 Water + Tryptophanyl-Valyl-Aspartate => L-aspartate + L-tryptophan + L-valine
